L-threonine biosynthesis in Prochlorococcus marinus (strain MIT 9312)

Class: Amino-acid biosynthesis

Sub-pathway: L-threonine from L-aspartate
Step 4 of 5: Homoserine kinase, gene thrB (PMT9312_0595), UniProt Q31BT9, EC 2.7.1.39
  L-homoserine + ATP = O-phospho-L-homoserine + ADP + H(+) [RHEA:13985]
  Location: Cytoplasm
  Evidence for the pathway: by sequence model
